Organism: Arabidopsis thaliana
Source: AraCyc PMN 17

Reactions in order:
1. cyanidin-3-O-β-D-glucoside + UDP-α-D-xylose => cyanidin 3-O-β-D-sambubioside + UDP + H+ (EC 2.4.2.51)
   enzyme: anthocyanidin 3-O-glucoside 2'''-O-xylosyltransferase, encoded by AT3G29630, AT5G54010, AT1G64920, AT5G53990, AT1G50580, AT5G54060, AT4G09500, AT4G27560, AT2G22930, AT1G64910, AT4G27570
2. (E)-caffeoyl-CoA + cyanidin 3-O-β-D-sambubioside + H+ => cyanidin 3-O-β-D-(caffeoyl)-sambubioside + coenzyme A (EC 2.3.1)
   no enzyme is linked to this step in the database
3. cyanidin 3-O-β-D-sambubioside + (E)-4-coumaroyl-CoA + H+ => cyanidin 3-O-[6-O-(4-coumaroyl)]-β-D-sambubioside + coenzyme A (EC 2.3.1)
   enzyme: enzyme, encoded by AT1G03940, AT1G03495
   follows step 1
4. pelargonidin-3-O-β-D-glucoside + UDP-α-D-xylose => pelargonidin 3-O-β-D-sambubioside + UDP + H+ (EC 2.4.2.51)
   no enzyme is linked to this step in the database
5. (E)-caffeoyl-CoA + pelargonidin 3-O-β-D-sambubioside + H+ => pelargonidin 3-O-β-D-(caffeoyl)-sambubioside + coenzyme A (EC 2.3.1)
   no enzyme is linked to this step in the database
6. (E)-4-coumaroyl-CoA + pelargonidin 3-O-β-D-sambubioside => pelargonidin 3-O-β-D-(4-coumaroyl)-sambubioside + coenzyme A (EC 2.3.1)
   no enzyme is linked to this step in the database
   follows step 4
7. (E)-4-coumaroyl-CoA + cyanidin-3-O-β-D-glucoside => cyanidin 3-(p-coumaroyl)-glucoside + coenzyme A (EC 2.3.1.215)
   enzyme: anthocyanidin 3-O-glucoside 6''-O-acyltransferase, encoded by AT1G03940, AT1G03495
8. (E)-caffeoyl-CoA + cyanidin-3-O-β-D-glucoside => cyanidin 3-O-β-D-caffeoylglucoside + coenzyme A (EC 2.3.1.215)
   no enzyme is linked to this step in the database
9. (E)-4-coumaroyl-CoA + pelargonidin-3-O-β-D-glucoside => pelargonidin 3-O-β-D-(4-coumaroyl)glucoside + coenzyme A (EC 2.3.1)
   no enzyme is linked to this step in the database
10. pelargonidin-3-O-β-D-glucoside + (E)-caffeoyl-CoA => pelargonidin 3-O-β-D-caffeoylglucoside + pelargonidin 3-O-β-D-caffeoylglucoside + coenzyme A (EC 2.3.1)
   no enzyme is linked to this step in the database

Genes (13): AT3G29630, AT5G54010, AT1G64920, AT5G53990, AT1G50580, UF3GT, AT4G09500, AT4G27560, AT2G22930, AT1G64910, AT4G27570, AT1G03940, AT1G03495

This is the pathway anthocyanidin acylglucoside and acylsambubioside biosynthesis

Identifier: PWY-7679
Pathway class: Anthocyanin Biosynthesis; Metabolic Clusters
Linked pathways: pelargonidin-3-O-β-D-glucoside -> anthocyanin biosynthesis; cyanidin-3-O-β-D-glucoside -> anthocyanin biosynthesis
